MNXR191509: reaction in the MetaNetX namespace

Reaction: 2 2,2'-azino-bis-(3-ethylbenzothiazoline-6-sulfonate) radical + 2 H2O (WATER) = 2 2,2'-azino-bis-(3-ethylbenzothiazoline-6-sulfonate) (MNXM14106) + H2O2 (MNXM732620)
Not balanced or not checked.
Compounds:
- 2,2'-azino-bis-(3-ethylbenzothiazoline-6-sulfonate) radical (named as in the source reaction)
- H2O (WATER; mnx:WATER), H2O, charge 0, SMILES [H]O[H]
- 2,2'-azino-bis-(3-ethylbenzothiazoline-6-sulfonate) (MNXM14106; metacycM:CPD-12796), C18H16N4O6S4, charge -2, SMILES CCN1C2=C(C=C(S(=O)(=O)[O-])C=C2)S/C1=N\N=C1\SC2=C(C=CC(S(=O)(=O)[O-])=C2)N1CC
- H2O2 (MNXM732620; chebi:16240), H2O2, charge 0, SMILES [H]OO[H]
EC numbers: 1.11.1

The same reaction in each source database:
- MetaCyc RXN-12364: 2 2,2'-azino-bis-(3-ethylbenzothiazoline-6-sulfonate) + hydrogen peroxide + 2 H+ => 2 2,2'-azino-bis-(3-ethylbenzothiazoline-6-sulfonate) radical cation + 2 H2O
